Lipid IV(A) biosynthesis in Xanthomonas campestris pv. campestris (strain B100)

Class: Glycolipid biosynthesis

Sub-pathway: lipid IV(A) from (3R)-3-hydroxytetradecanoyl-[acyl-carrier-protein] and UDP-N-acetyl-alpha-D-glucosamine
Step 1 of 6: Acyl-[acyl-carrier-protein]--UDP-N-acetylglucosamine O-acyltransferase, gene lpxA (xcc-b100_2935), UniProt B0RW78, EC 2.3.1.129
  a (3R)-hydroxyacyl-[ACP] + UDP-N-acetyl-alpha-D-glucosamine = a UDP-3-O-[(3R)-3-hydroxyacyl]-N-acetyl-alpha-D-glucosamine + holo-[ACP] [RHEA:67812]
  Location: Cytoplasm
  Evidence for the pathway: by sequence model
Step 2 of 6: UDP-3-O-acyl-N-acetylglucosamine deacetylase, gene lpxC (xcc-b100_3625), UniProt B0RV99, EC 3.5.1.108
  a UDP-3-O-[(3R)-3-hydroxyacyl]-N-acetyl-alpha-D-glucosamine + H2O = a UDP-3-O-[(3R)-3-hydroxyacyl]-alpha-D-glucosamine + acetate [RHEA:67816]
  Cofactors: Zn(2+)
  Function: Catalyzes the hydrolysis of UDP-3-O-myristoyl-N-acetylglucosamine to form UDP-3-O-myristoylglucosamine and acetate, the committed step in lipid A biosynthesis.
  Evidence for the pathway: by sequence model
Step 4 of 6: UDP-2,3-diacylglucosamine hydrolase, gene lpxH (xcc-b100_3394), UniProt B0RU17, EC 3.6.1.54
  UDP-2-N,3-O-bis[(3R)-3-hydroxytetradecanoyl]-alpha-D-glucosamine + H2O = 2-N,3-O-bis[(3R)-3-hydroxytetradecanoyl]-alpha-D-glucosaminyl 1-phosphate + UMP + 2 H(+) [RHEA:25213]
  Cofactors: Mn(2+)
  Location: Cell inner membrane; Peripheral membrane protein; Cytoplasmic side
  Evidence for the pathway: by sequence model
Step 6 of 6: Tetraacyldisaccharide 4'-kinase, gene lpxK (xcc-b100_2061), UniProt B0RSH9, EC 2.7.1.130
  a lipid A disaccharide + ATP = a lipid IVA + ADP + H(+) [RHEA:67840]
  Evidence for the pathway: by sequence model
